Reactions and enzymes of one metabolic pathway
- 2,3',4,6-tetrahydroxybenzophenone synthase (EC 2.3.1.151); 3,5-dihydroxybiphenyl synthase (EC 2.3.1.177); 2,4,6-trihydroxybenzophenone synthase (EC 2.3.1.220); chalcone synthase (EC 2.3.1.74) [Arabidopsis thaliana CHS; Bacillus subtilis subsp. subtilis str. 168 bcsA]: 3 malonyl-CoA + benzoyl-CoA = 4 CoA + 2,4,6-trihydroxybenzophenone + 3 CO2
   note: natural substrates
   ids: KEGG R02447; MetaCyc RXN-7481; SABIO-RK 2381; BRENDA BR50414
-  (EC 2.5.1): 2,4,6-trihydroxybenzophenone + prenyl diphosphate = hyperxanthone E + diphosphate
   note: natural substrates
   ids: MetaCyc RXN-13957
Gene names in square brackets are Swiss-Prot proteins with that EC number.

Pathway: hyperxanthone E biosynthesis (MetaCyc pathway; reactions matched in BKMS-react)